Category: GCG
Organism: Homo sapiens
Source: CellChatDB complex, pathway

Members (4):
1. GCG, GCGR, GLP1R, GLP2R